atoS
Escherichia coli, iPTMnet

Note: the organism is that of the substrates

Substrates (phosphorylation sites) (1):
- atoS (sensor histidine kinase AtoS): H398 (UniProt); PMID 18534200
